2-Dehydro-D-xylonate
KEGG compound C02928

[Properties]
* Formula: C5H8O6
* Exact mass: 164.0321
* Mol weight: 164.1134

[Cross-references]
* PubChem: 5850
* ChEBI: 28326
* NIKKAJI: J2.743.815F
